A compound

[Properties]
Formula: C31H56NO13R

[Reactions]
Galactosylceramide + UDP-alpha-D-galactose <=> this compound + UDP (R04016, EC 2.4.1.-)
this compound + H2O <=> Galactosylceramide + D-Galactose (R04019, EC 3.2.1.22)
3'-Phosphoadenylyl sulfate + this compound <=> Adenosine 3',5'-bisphosphate + Digalactosylceramide sulfate (R05105, EC 2.8.2.11)

[Pathways]
Sphingolipid metabolism (map00600)

[Networks]
Sphingolipid degradation (nt06014)
Lysosome (nt06551)

Name of this compound: Digalactosylceramide
KEGG compound C06126
Also called: Galabiosylceramide; Gal-alpha1->4Gal-beta1->1'Cer

[Comment]
Generic compound in reaction hierarchy
Same as: G00497

[Cross-references]
PubChem: 8383
ChEBI: 143595 178201 184954 28811
